The initiation steps in the type II fatty acid synthesis pathway of E
Bacterial Fatty Acid Synthesis and its Relationships with Polyketide Synthetic Pathways. John E. Cronan, et al. Methods Enzymol. ;459:395-433. PMC4095770, F3

The initiation steps in the type II fatty acid synthesis pathway of E. coli. Malonyl-CoA is converted to malonyl-ACP by malonyl transacylase (FabD). Fatty acid synthesis is initiated by FabH, which condenses malonyl-ACP with acetyl-CoA.
